Tetrahydrofolate biosynthesis in Buchnera aphidicola subsp. Schizaphis graminum (strain Sg)

Class: Cofactor biosynthesis

Sub-pathway: 7,8-dihydrofolate from 2-amino-4-hydroxy-6-hydroxymethyl-7,8-dihydropteridine diphosphate and 4-aminobenzoate
Step 2 of 2: Dihydrofolate synthase/folylpolyglutamate synthase, gene folC (BUsg_161), UniProt Q8K9X3, EC 6.3.2.12, 6.3.2.17
  7,8-dihydropteroate + L-glutamate + ATP = 7,8-dihydrofolate + ADP + phosphate + H(+) [RHEA:23584]
  (6S)-5,6,7,8-tetrahydrofolyl-(gamma-L-Glu)(n) + L-glutamate + ATP = (6S)-5,6,7,8-tetrahydrofolyl-(gamma-L-Glu)(n+1) + ADP + phosphate + H(+) [RHEA:10580]
  10-formyltetrahydrofolyl-(gamma-L-Glu)(n) + L-glutamate + ATP = 10-formyltetrahydrofolyl-(gamma-L-Glu)(n+1) + ADP + phosphate + H(+) [RHEA:51904]
  (6R)-5,10-methylenetetrahydrofolyl-(gamma-L-Glu)(n) + L-glutamate + ATP = (6R)-5,10-methylenetetrahydrofolyl-(gamma-L-Glu)(n+1) + ADP + phosphate + H(+) [RHEA:51912]
  Cofactors: Mg(2+)
  Function: Functions in two distinct reactions of the de novo folate biosynthetic pathway. Catalyzes the addition of a glutamate residue to dihydropteroate (7,8-dihydropteroate or H2Pte) to form dihydrofolate (7,8-dihydrofolate monoglutamate or H2Pte-Glu). Also catalyzes successive additions of L-glutamate to tetrahydrofolate or 10-formyltetrahydrofolate or 5,10-methylenetetrahydrofolate, leading to folylpolyglutamate derivatives.
  Evidence for the pathway: by similarity

Sub-pathway: 5,6,7,8-tetrahydrofolate from 7,8-dihydrofolate
Step 1 of 1: Dihydrofolate reductase, gene folA (BUsg_136), UniProt Q8K9Z8, EC 1.5.1.3
  (6S)-5,6,7,8-tetrahydrofolate + NADP(+) = 7,8-dihydrofolate + NADPH + H(+) [RHEA:15009]
  Function: Key enzyme in folate metabolism. Catalyzes an essential reaction for de novo glycine and purine synthesis, and for DNA precursor synthesis (By similarity).
